Pathway figure: Pathogen Effector Proteins Enhance Susceptibility by Interfering with PRR-Mediated Signaling or Mimicking Peptide Hormones.Different effectors and molecular patterns are colored in purple
Paper: Receptor Kinases in Plant-Pathogen Interactions: More Than Pattern Recognition. Dingzhong Tang, et al. Plant Cell. 2017 Apr;29(4):618-637. PMC5435430, F4
Possible Homo sapiens genes, matched automatically to the figure's text: FER, BAK1

Caption: Pathogen Effector Proteins Enhance Susceptibility by Interfering with PRR-Mediated Signaling or Mimicking Peptide Hormones.Different effectors and molecular patterns are colored in purple. The fungal apoplastic effectors ECP6 and SLP1 compete with plant receptors for chitin binding. Bacterial cytoplasmic effectors can block PRR-mediated signaling by physically inhibiting (AvrPto and AvrPtoB) or dephosphorylating (HopAO1) PRR kinases, proteolysis of coreceptors (HopB1), proteolysis (AvrPphB) or uridylylation (AvrAC) of RLCKs, ADP-ribosylation of MAPKK or BAK1 (HopF2), or dephosphorylation of MPKs (HopAI1). AvrB induces phosphorylation of RIN4 to stimulate plasma membrane proton ATPase activity. Fungal apoplastic effector F-RALF mimics plant RALF peptide to induce the FER-mediated signaling pathway, which inhibits PRR-specified immunity through crosstalk. The bacterial protein RaxX may mimic plant peptide PSY1 to stimulate PSY1R-mediated signaling, which is known to inhibit PRR-mediated immunity.
